# Breast carcinoma tissue
Organism: Homo sapiens
Source: UniProt tissue, tissue

Members (3):
- CYP4Z1, KRT81, MMP13